L-tryptophan biosynthesis in Gillisella ampelina (strain ATCC BAA-846 / DSM 112012 / S4) (Agrobacterium vitis)

Class: Amino-acid biosynthesis

Sub-pathway: L-tryptophan from chorismate
Step 2 of 5: Anthranilate phosphoribosyltransferase, gene trpD (Avi_2566), UniProt B9JX63, EC 2.4.2.18
  N-(5-phospho-beta-D-ribosyl)anthranilate + diphosphate = 5-phospho-alpha-D-ribose 1-diphosphate + anthranilate [RHEA:11768]
  Cofactors: Mg(2+)
  Function: Catalyzes the transfer of the phosphoribosyl group of 5-phosphorylribose-1-pyrophosphate (PRPP) to anthranilate to yield N-(5'-phosphoribosyl)-anthranilate (PRA).
  Evidence for the pathway: by sequence model
Step 3 of 5: N-(5'-phosphoribosyl)anthranilate isomerase, gene trpF (Avi_0019), UniProt B9JXV5, EC 5.3.1.24
  N-(5-phospho-beta-D-ribosyl)anthranilate = 1-(2-carboxyphenylamino)-1-deoxy-D-ribulose 5-phosphate [RHEA:21540]
  Evidence for the pathway: by sequence model
Step 4 of 5: Indole-3-glycerol phosphate synthase, gene trpC (Avi_2567), UniProt B9JX64, EC 4.1.1.48
  1-(2-carboxyphenylamino)-1-deoxy-D-ribulose 5-phosphate + H(+) = (1S,2R)-1-C-(indol-3-yl)glycerol 3-phosphate + CO2 + H2O [RHEA:23476]
  Evidence for the pathway: by sequence model
Step 5 of 5: Tryptophan synthase alpha chain, gene trpA (Avi_0021), UniProt B9JXV7, EC 4.2.1.20
  (1S,2R)-1-C-(indol-3-yl)glycerol 3-phosphate + L-serine = D-glyceraldehyde 3-phosphate + L-tryptophan + H2O [RHEA:10532]
  Evidence for the pathway: by sequence model
Step 5 of 5: Tryptophan synthase beta chain, gene trpB (Avi_0020), UniProt B9JXV6, EC 4.2.1.20
  (1S,2R)-1-C-(indol-3-yl)glycerol 3-phosphate + L-serine = D-glyceraldehyde 3-phosphate + L-tryptophan + H2O [RHEA:10532]
  Cofactors: pyridoxal 5'-phosphate
  Evidence for the pathway: by sequence model
